HMHB1: innate immunity interactions
Curated in InnateDB. Organism: Homo sapiens.

HMHB1 interacts with POLR2F (transcriptional regulation; HMHB1 dna). chromatin immunoprecipitation assay, lymphocyte, Burkitt lymphoma cell line, PMID 23994473